carvacryl acetate
Mus musculus, Comparative Toxicogenomics Database, MeSH C586464

Interactions in context:
- carvacryl acetate inhibits the reaction [Pentylenetetrazole results in decreased activity of ALAD protein] (PMID 25490531)
- carvacryl acetate inhibits the reaction [Picrotoxin results in decreased activity of ALAD protein] (PMID 25490531)
- carvacryl acetate inhibits the reaction [Pilocarpine results in decreased activity of ALAD protein] (PMID 25490531)

Effects on cell and tissue processes:
- carvacryl acetate inhibits the reaction [Pentylenetetrazole results in decreased positive regulation of P-type sodium:potassium-exchanging transporter activity], in Hippocampus, Synaptic Membranes, Subcellular Fractions (PMID 25490531)
- carvacryl acetate inhibits the reaction [Picrotoxin results in decreased positive regulation of P-type sodium:potassium-exchanging transporter activity], in Hippocampus, Synaptic Membranes, Subcellular Fractions (PMID 25490531)
- carvacryl acetate inhibits the reaction [Pilocarpine results in decreased positive regulation of P-type sodium:potassium-exchanging transporter activity], in Hippocampus, Synaptic Membranes, Subcellular Fractions (PMID 25490531)
